Reaction: ATP:1-phosphatidyl-1D-myo-inositol 5-phosphotransferase
KEGG reaction R10951

Equation:
ATP + 1-Phosphatidyl-D-myo-inositol <=> ADP + 1-Phosphatidyl-1D-myo-inositol 5-phosphate

Compounds:
  ATP (C00002, C10H16N5O13P3)
  ADP (C00008, C10H15N5O10P2)
  1-Phosphatidyl-D-myo-inositol (C01194, C11H17O13PR2)
  1-Phosphatidyl-1D-myo-inositol 5-phosphate (C11557, C11H18O16P2R2)

Substrate-product pairs:
  ATP / ADP (RC00002)
  1-Phosphatidyl-D-myo-inositol / 1-Phosphatidyl-1D-myo-inositol 5-phosphate (RC00078)

Enzymes:
  1-phosphatidylinositol-3-phosphate 5-kinase (EC 2.7.1.150)

Orthologs:
  1-phosphatidylinositol-3-phosphate 5-kinase (PIKFYVE, FAB1, K00921): human PIKFYVE; budding yeast FAB1; Arabidopsis FAB1D, FAB1C, FAB1B, FAB1A
